# high mobility group AT-hook protein 2
KEGG ortholog K09283
Symbol: HMGA2

[Pathways]
Transcriptional misregulation in cancer (map05202)
MicroRNAs in cancer (map05206)

[Diseases]
Russell-Silver syndrome (H00711)
Uterine leiomyoma (H01640)

[Functional classification]
KEGG Orthology (KO) > Brite Hierarchies > Protein families: genetic information processing > Transcription factors
KEGG Orthology (KO) > Brite Hierarchies > Protein families: genetic information processing > Chromosome and associated proteins
Transcription factors > Eukaryotic type > Other transcription factors > HMGI(Y)
Chromosome and associated proteins > Eukaryotic type > Nucleosome assembly factors > HMG (high mobility group) proteins

[Genes in model organisms]
Homo sapiens (human): HMGA2
Mus musculus (house mouse): Hmga2
Rattus norvegicus (rat): Hmga2
Danio rerio (zebrafish): hmga2

[References]
Pfannkuche K et al. The high mobility group protein HMGA2: a co-regulator of chromatin structure and pluripotency in stem cells? Stem Cell Rev 5:224-30 (2009) doi:10.1007/s12015-009-9078-9
